Transport, Extracellular in Trypanosoma cruzi Dm28c
Subsystem of iIS312_Epimastigote, a genome-scale metabolic model of Trypanosoma cruzi Dm28c. It holds 18 reactions and 1 gene.

1. Glycinetransport viafacilitatediffusion (GLYt)
   Glycine [extracellular space] <=> Glycine [cytosol]

2. Acetate transporter (ACtr)
   Acetate [extracellular space] <=> Acetate [cytosol]

3. L threonine reversible transport via proton symport (THRt2r_copy1)
   H+ [extracellular space] + L-Threonine [extracellular space] => H+ [cytosol] + L-Threonine [cytosol]

4. Glucosetransport(uniport) (GLCAt)
   A DASH D DASH glucose c [extracellular space] => A DASH D DASH glucose c [cytosol]

5. L aspartate reversible transport via proton symport (ASPt2r_copy1)
   L-Aspartate [extracellular space] + H+ [extracellular space] => L-Aspartate [cytosol] + H+ [cytosol]

6. H2O transport via diffusion (H2Ot)
   H2O [extracellular space] <=> H2O [cytosol]

7. ATPase  cytosolic (ATPS), EC 3.6.1.5, 3.6.3.34, 3.6.3.20, 3.6.3.53, 3.6.3.8, 3.6.3.32, 3.6.4.12, 3.6.3.48, 3.6.3.40, 3.6.3.9, 3.6.3.23, 3.6.3.22, 3.6.3.54, 3.6.3.1, 3.6.1.8, 3.6.3.29, 3.6.3.17, 3.6.3.50, 3.6.3.39, 3.6.3.19, 3.6.3.4, 3.6.3.35, 3.6.3.16, 3.6.4.4, 3.6.3.37, 3.6.4.8, 3.6.3.31, 3.6.3.6, 3.6.4.5, 3.6.3.52, 3.6.3.2, 3.6.3.14, 3.6.3.51, 3.6.3.25, 3.6.3.38, 3.6.3.33, 3.6.3.43, 3.6.4.10, 3.6.4.13, 3.6.3.3, 3.6.3.10, 3.6.3.24, 3.6.3.44, 3.6.3.15, 3.6.3.5, 3.6.1.3, 3.6.1.15, 3.6.4.2, 3.6.4.3, 3.6.3.42, 3.6.3.11, 3.6.3.28, 3.6.3.30, 3.6.4.1, 3.6.4.11, 3.6.3.47, 3.6.4.6, 3.6.3.36, 3.6.3.21, 3.6.3.12, 3.6.3.18, 3.6.3.26, 3.6.3.27, 3.6.3.7, 3.6.4.9, 3.6.4.7, 3.6.3.46, 3.6.3.41, 3.6.3.49
   ATP C10H12N5O13P3 [cytosol] + H2O [cytosol] => ADP C10H12N5O10P2 [cytosol] + H+ [extracellular space] + Phosphate [cytosol]
   Genes: TCDM_05654

8. Phosphate reversible transport via symport (PIt2r)
   H+ [extracellular space] + Phosphate [extracellular space] <=> H+ [cytosol] + Phosphate [cytosol]

9. Succinate transport via proton symport (SUCCt2r)
   H+ [extracellular space] + Succinate [extracellular space] <=> H+ [cytosol] + Succinate [cytosol]

10. Glucosetransport(uniport) (GLCBt)
   B DASH D DASH glucose c [extracellular space] => B DASH D DASH glucose c [cytosol]

11. L-proline transport via ABC system (PROabc)
   ATP C10H12N5O13P3 [cytosol] + H2O [cytosol] + L-Proline [extracellular space] => ADP C10H12N5O10P2 [cytosol] + H+ [cytosol] + Phosphate [cytosol] + L-Proline [cytosol]

12. Glycerol transport via channel (GLYCt)
   Glycerol [cytosol] <=> Glycerol [extracellular space]

13. Ammonia reversible transport (NH4t)
   Ammonium [extracellular space] <=> Ammonium [cytosol]

14. O2 transport  diffusion (O2t)
   O2 [extracellular space] <=> O2 [cytosol]

15. L proline reversible transport via proton symport (PROt2r_copy1)
   H+ [extracellular space] + L-Proline [extracellular space] => H+ [cytosol] + L-Proline [cytosol]

16. CO2 transporter via diffusion (CO2t)
   CO2 [extracellular space] <=> CO2 [cytosol]

17. Transport of Alanine via Pat4 (ALAPAT4te)
   L-Alanine [extracellular space] <=> L-Alanine [cytosol]

18. L glutamate transport via proton symport  reversible (GLUt2r_copy1)
   L-Glutamate [extracellular space] + H+ [extracellular space] => L-Glutamate [cytosol] + H+ [cytosol]